One subsystem of OptFlux repository model iCyn731, a genome-scale metabolic model of an organism that the file does not name: 11 reactions and 7 genes.
The model file names no subsystems; reactions are grouped by the subsystem or pathway that their identifiers have in BiGG, VMH, KEGG or MetaCyc, so a group may be only a fragment of its pathway.

1. L-Leucine:2-oxoglutarate aminotransferase, EC 2.6.1.42
   2-Oxoglutarate + L-Leucine <-> L-Glutamate + 4MOP  (cytosol)
   Genes: Cyan7425_2033

2. L-Valine:2-oxoglutarate aminotransferase, EC 2.6.1.42
   2-Oxoglutarate + L-Valine <-> L-Glutamate + 3-Methyl-2-oxobutanoate  (cytosol)
   Genes: Cyan7425_2033

3. L-Isoleucine:2-oxoglutarate aminotransferase, EC 2.6.1.42
   2-Oxoglutarate + L-Isoleucine <-> L-Glutamate + 3MOP  (cytosol)
   Genes: Cyan7425_2033

4. Propanoyl-CoA:acetyl-CoA C-acyltransferase, EC 2.3.1.16
   Acetyl-CoA + Propionyl-CoA <-> CoA + 2-Methylacetoacetyl-CoA  (cytosol)
   Genes: Cyan7425_3064 or Cyan7425_4054

5. (2S,3S)-3-hydroxy-2-methylbutanoyl-CoA:NAD+ oxidoreductase, EC 1.1.1.35
   NAD + 2-methyl-3-hydroxy-butyryl-CoA <-> NADH + H+ + 2-Methylacetoacetyl-CoA  (cytosol)
   Genes: Cyan7425_3065

6. (S)-3-Hydroxyisobutyryl-CoA hydro-lyase, EC 4.2.1.17
   H2O + Methacrylyl-CoA <-> (S)-3-Hydroxyisobutyryl-CoA  (cytosol)
   Genes: Cyan7425_3065

7. (2S,3S)-3-Hydroxy-2-methylbutanoyl-CoA hydro-liase, EC 4.2.1.17
   2-methyl-3-hydroxy-butyryl-CoA <-> H2O + Tiglyl-CoA  (cytosol)
   Genes: Cyan7425_3065

8. 3-Hydroxyisopentyl-CoA hydro-lyase, EC 4.2.1.17
   3-Hydroxyisovaleryl-CoA <-> H2O + Dimethylacryloyl-CoA  (cytosol)
   Genes: Cyan7425_3065

9. 3-Methylbutanoyl-CoA:(acceptor) 2,3-oxidoreductase, EC 1.3.99.3
   FADH2 + Dimethylacryloyl-CoA -> FAD + Isovaleryl-CoA  (cytosol)
   Genes: Cyan7425_1173

10. (S)-3-Hydroxy-3-methylglutaryl-CoA hydro-lyase, EC 4.2.1.18
   HMG-CoA <-> H2O + 3-Methylglutaconyl-CoA  (cytosol)
   Genes: Cyan7425_2883

11. L-Alanine:3-oxopropanoate aminotransferase, EC 2.6.1.18
   L-Alanine + 3-Oxo-2-methylpropanoate <-> Pyruvate + L-3-Amino-isobutyrate  (cytosol)
   Genes: Cyan7425_3898

Genes: Cyan7425_2033, Cyan7425_3064, Cyan7425_4054, Cyan7425_3065, Cyan7425_1173, Cyan7425_2883, Cyan7425_3898

Subsystem: Valine, leucine and isoleucine degradation